Pathway figure: Programmed cell death 1 ligand 1 (PD-L1) signaling pathway with specific effect on PD-1
Paper: Electroacupuncture Modulates Programmed Cell Death 1 Ligand 1 on Peripheral and Central Nervous Systems in a Mouse Fibromyalgia Pain Model. Huan-Chin Lin, et al. Biomedicines. 2025 Feb;13(2). PMC11853732, F7
Possible Homo sapiens genes, matched automatically to the figure's text: PDCD1, RPL17, CD274, TRPV1, PTPN6, NACA2, EIF2AK3

Caption: Programmed cell death 1 ligand 1 (PD-L1) signaling pathway with specific effect on PD-1. Abbreviations: EA = electroacupuncture; pERK = phosphorylated extracellular signal-regulated kinase; pp38 = phosphorylated protein kinase p38; pJNK = phosphorylated c-Jun N-terminal kinase; PD-L1 = programmed cell death 1 ligand 1; pPI3K = phosphorylated phosphoinositide 3-kinase; pAkt = phosphorylated Akt; pmTOR = phosphorylated mammalian target of rapamycin; TRPV1 = transient receptor potential V1; pNF-kB = phosphorylated nuclear factor kappa-light-chain-enhancer of activated B cells; pCREB = phosphorylated cAMP response element-binding protein. Orange arrows mean ion influx. Green arrows mean progress
